Relations of Homo sapiens DUSP10 in Comparative Toxicogenomics Database, through Pathway Commons
This database curates links between chemicals and genes. Its gene-to-gene pairs are inferred by rule, often only because both genes are linked to the same chemical, so the cited papers may not show a direct effect.

DUSP10 controls expression of ATF2 [PMID 29165873]; HIF1A [PMID 29165873].
DUSP10 has its expression controlled by HMOX1 [PMID 29165873]; NOG [PMID 27188386]; PPARA [PMID 19710929]; TGFB1 [PMID 30165855].
DUSP10 is affected by (-)-demecolcine [PMID 23649840]; 1-nitropyrene [PMID 19041380]; 15-acetyldeoxynivalenol [PMID 23792671]; 17beta-estradiol [PMID 19167446, 19619570, 30165855]; 2,3,7,8-tetrachlorodibenzodioxine [PMID 19619570, 20106945, 21632981, 33387578]; 2-palmitoylglycerol [PMID 37199045]; 5-aza-2'-deoxycytidine [PMID 23300844]; 8-bromo-3',5'-cyclic GMP [PMID 29165873]; 9-cis-retinoic acid [PMID 15982314]; Arsenic [PMID 32525701]; Arsenic Trioxide [PMID 24356939]; CGP 52608 [PMID 28238834]; Copper [PMID 20971185, 30911355]; Glyphosate [PMID 31295307]; Lactic Acid [PMID 30851411]; N(alpha)-methyl-L-tryptophan [PMID 31054353]; Resveratrol [PMID 17151092, 19167446]; Rosiglitazone [PMID 20847119]; Vincristine [PMID 23649840]; Zinc deficiency [PMID 18593933]; aflatoxin B1 [PMID 20106945]; all-trans-4-oxoretinoic acid [PMID 15982314]; all-trans-retinoic acid [PMID 15982314, 23724009, 33167477]; amiodarone [PMID 19774075]; andrographolide [PMID 29165873].
DUSP10 is affected by aristolochic acid A [PMID 33212167]; arsenite(3-) [PMID 34425169]; avobenzone [PMID 31016361]; belinostat [PMID 26272509]; benzo[a]pyrene [PMID 24356939, 27901495]; bis(2-chloroethyl) sulfide [PMID 25102026]; bis(2-ethylhexyl) phthalate [PMID 31163220]; boron nitride [PMID 30644070]; cadmium atom [PMID 21120746]; calcitriol [PMID 16002434]; chelator [PMID 30911355]; cisplatin [PMID 23300844, 27594783]; coumestrol [PMID 19167446]; crocidolite asbestos [PMID 18687144]; crotonaldehyde [PMID 20471460]; curcumin [PMID 15713895, 17151092]; cyclophosphamide [PMID 24356939]; cyclosporin A [PMID 20106945]; dorsomorphin [PMID 27188386]; doxorubicin [PMID 29803840]; entinostat [PMID 26272509, 27188386]; ethanol [PMID 23378141]; ethyl methanesulfonate [PMID 23649840]; ethylparaben [PMID 37690743]; febuxostat [PMID 35866629].
DUSP10 is affected by folic acid [PMID 23378141]; formaldehyde [PMID 23649840]; gingerol [PMID 17151092]; hexachlorocyclohexane [PMID 24356939]; isotretinoin [PMID 15982314]; leflunomide [PMID 28988120]; mercury dibromide [PMID 27188386]; methotrexate [PMID 19100307]; methyl methanesulfonate [PMID 23649840]; methylarsonous acid [PMID 20886546]; methylisothiazolinone [PMID 31629900]; methylmercury chloride [PMID 28001369]; nickel atom [PMID 23195993]; nickel sulfate [PMID 22714537]; p-chloromercuribenzoic acid [PMID 27188386]; panobinostat [PMID 26272509, 27188386]; paracetamol [PMID 21420995, 29067470, 33387578]; perfluorononanoic acid [PMID 32588087]; phenylmercury acetate [PMID 26272509, 27188386]; pioglitazone [PMID 20847119]; pirinixic acid [PMID 19710929]; potassium chromate [PMID 22714537]; rigosertib [PMID 22351695]; sertraline [PMID 24865413]; silicon dioxide [PMID 23806026, 25351596].
DUSP10 is affected by sirolimus [PMID 24356939]; sodium arsenite [PMID 22714537, 28589171]; sodium chromate [PMID 16283527]; sulforaphane [PMID 31838189]; sunitinib [PMID 31533062]; tamibarotene [PMID 17229644]; tert-butyl hydroperoxide [PMID 15336504, 20847119]; thalidomide [PMID 20525221]; tris(2-butoxyethyl) phosphate [PMID 29024780]; troglitazone [PMID 20847119]; urethane [PMID 28818685]; valproic acid [PMID 24383497, 24935251, 28001369, 29154799]; zinc protoporphyrin [PMID 29165873].
DUSP10 is in a complex with RORA.